L-proline biosynthesis in Cupriavidus pinatubonensis (strain JMP 134 / LMG 1197) (Cupriavidus necator (strain JMP 134))

Class: Amino-acid biosynthesis

Sub-pathway: L-glutamate 5-semialdehyde from L-glutamate
Step 1 of 2: Glutamate 5-kinase, gene proB (Reut_A2955), UniProt Q46X18, EC 2.7.2.11
  L-glutamate + ATP = L-glutamyl 5-phosphate + ADP [RHEA:14877]
  Location: Cytoplasm
  Function: Catalyzes the transfer of a phosphate group to glutamate to form L-glutamate 5-phosphate.
  Evidence for the pathway: by sequence model
Step 2 of 2: Gamma-glutamyl phosphate reductase, gene proA (Reut_A2831), UniProt Q46XE1, EC 1.2.1.41
  L-glutamate 5-semialdehyde + phosphate + NADP(+) = L-glutamyl 5-phosphate + NADPH + H(+) [RHEA:19541]
  Location: Cytoplasm
  Function: Catalyzes the NADPH-dependent reduction of L-glutamate 5-phosphate into L-glutamate 5-semialdehyde and phosphate. The product spontaneously undergoes cyclization to form 1-pyrroline-5-carboxylate.
  Evidence for the pathway: by sequence model
